T-box(Phe) - Staphylococcaceae
Staphylococcaceae, RegPrecise 3

Biological process: Amino acid metabolism
Effector: Phe-tRNA
Regulator family: RF00230
Regulator type: RNA regulatory element
Genomes: Staphylococcus aureus subsp. aureus N315 (2 genes); Staphylococcus epidermidis ATCC 12228 (2 genes); Staphylococcus haemolyticus JCSC1435 (2 genes); Staphylococcus saprophyticus subsp. saprophyticus ATCC 15305 (2 genes); Staphylococcus carnosus subsp. carnosus TM300 (2 genes); Macrococcus caseolyticus JCSC5402 (2 genes); Staphylococcus capitis SK14 (2 genes)

Regulated gene orthologs, most conserved first:
- pheS (Phenylalanyl-tRNA synthetase alpha chain (EC 6.1.1.20)): 7 of 7 genomes (SA0985, SE0831, SH1823, SSP1657, Sca_0756, MCCL_1327, STACA0001_2150)
- pheT (Phenylalanyl-tRNA synthetase beta chain (EC 6.1.1.20)): 7 of 7 genomes (SA0986, SE0832, SH1822, SSP1656, Sca_0757, MCCL_1326, STACA0001_2151)
